NOP6 (SGD:S000002372)
Organism: Saccharomyces cerevisiae S288C
Type: Gene Ontology causal activity model

Annotated activities:
- NOP6 acts in ribosomal small subunit biogenesis [PMID 17425675]
- NOP6 has rRNA binding [PMID 21282979]
- NOP6 has snoRNA binding [PMID 21893585]
Other statements:
- NOP6 (located in nucleolus) [PMID 17425675]
- NOP6 (part of 90S preribosome) [PMID 21282979]